Organism: Ralstonia pickettii 12J
Source: RegPrecise 3
Regulator type: Transcription factor
Regulation mode: activator
Size: 10 genes in 6 operons
Method: comparative genomics reconstruction; positions are relative to the first gene's start codon

Regulated operons:
Operon pbrR-pbrT
  Site: ACTCTATAGCTACTATAGAGT at -43 (score 6.2)
  pbrR (Rpic_1642): Lead resistance transcriptional regulator, MerR family
  pbrT (Rpic_1641): Pb(II) uptake protein, ILT family
Operon pbrR-pbrT
  Site: ACTCTATAGCTACTATAGAGT at -43 (score 6.2)
  pbrR (Rpic_1816): Lead resistance transcriptional regulator, MerR family
  pbrT (Rpic_1817): Pb(II) uptake protein, ILT family
Operon cadA
  Site: ACCCTGGAGCTTCTTCAGGGT at -34 (score 5.6)
  cadA (Rpic_4809): Lead, cadmium, zinc and mercury transporting ATPase (EC 3.6.3.3)
Operon Rpic_1752
  Site: ACCCTGTAGTCACTACAGACT at -115 (score 6)
  Rpic_1752: hypothetical protein
Operon pbrA-lspA
  Site: ACTCTATAGTAGCTATAGAGT at -65 (score 6.2)
  pbrA (Rpic_1643): Lead, cadmium, zinc and mercury transporting ATPase (EC 3.6.3.3)
  lspA (Rpic_1644): Lipoprotein signal peptidase (EC 3.4.23.36)
Operon pbrA-lspA
  Site: ACTCTATAGTAGCTATAGAGT at -63 (score 6.2)
  pbrA (Rpic_1815): Lead, cadmium, zinc and mercury transporting ATPase (EC 3.6.3.3)
  lspA (Rpic_1814): Lipoprotein signal peptidase (EC 3.4.23.36)

Regulon: CadR-PbrR regulon
Biological process: Lead resistance; Cadmium resistance
Effector: Lead ion, (Pb2+); Cadmium, ion (Cd2+)
Regulator family: MerR
Regulator locus tag: Rpic_1642, Rpic_1816, Rpic_4808
Regulog: CadR-PbrR - Ralstonia
